Curated chemical-gene interactions, Comparative Toxicogenomics Database
Organism: Cricetulus griseus

The compound results in increased mutagenesis of gene:
- HPRT1 (PMID 23881331)

Compound: acylfulvene (MeSH C079422)
